Pde9a (MGI:MGI:1277179)
Organism: Mus musculus
Type: Gene Ontology causal activity model

Annotated activities:
- Pde9a has 3',5'-cyclic-GMP phosphodiesterase activity [PMID 9624145]